4-octylphenol
organism not stated, Comparative Toxicogenomics Database, MeSH C080417

4-octylphenol binds to protein:
- AR (PMID 25349334)
- ESR1 (PMID 12463546)
